Functional roles, each with the reactions it catalyses.

2,4-dihydroxyhept-2-ene-1,7-dioic acid aldolase (EC 4.1.2.-)
  Pyruvate + 4-Oxobutanoate <=> 2,4-Dihydroxyhept-2-enedioate (rxn01203)
2-oxo-hepta-3-ene-1,7-dioic acid hydratase (EC 4.2.-.-)
  H2O + 2-Oxohept-3-enedioate <=> 2,4-Dihydroxyhept-2-enedioate (rxn02883)
4-hydroxyphenylacetate 3-monooxygenase (EC 1.14.13.3)
  NADH + O2 + H+ + 4-Hydroxyphenylacetate => H2O + NAD + Homoprotocatechuate (rxn01945)
  NADH + O2 + H+ + 3-Hydroxyphenylacetate => H2O + NAD + Homoprotocatechuate (rxn02363)
3,4-dihydroxyphenylacetate 2,3-dioxygenase (EC 1.13.11.15)
  O2 + Homoprotocatechuate => H+ + 5-Carboxymethyl-2-hydroxymuconic semialdehyde (rxn02366)
5-carboxymethyl-2-hydroxymuconate semialdehyde dehydrogenase (EC 1.2.1.60)
  H2O + NAD + 5-Carboxymethyl-2-hydroxymuconic semialdehyde => NADH + 2 H+ + 5-Carboxymethyl-2-hydroxymuconate (rxn03055)
5-carboxymethyl-2-hydroxymuconate delta-isomerase (EC 5.3.3.10)
  5-Carboxymethyl-2-hydroxymuconate <=> 5-Carboxy-2-oxohept-3-enedioate (rxn03040)
5-carboxymethyl-2-oxo-hex-3- ene-1,7-dioate decarboxylase (EC 4.1.1.68)
  H+ + 5-Carboxy-2-oxohept-3-enedioate => CO2 + 2-Hydroxyhepta-2,4-dienedioate (rxn03041)
2-hydroxyhepta-2,4-diene-1,7-dioate isomerase (EC 5.3.3.-)
  2-Oxohept-3-enedioate <=> 2-Hydroxyhepta-2,4-dienedioate (rxn02885)

The SEED subsystem above is 4-Hydroxyphenylacetic acid catabolic pathway.
Class: Metabolism of Aromatic Compounds > Metabolism of central aromatic intermediates